D-alanine biosynthesis in Legionella pneumophila (strain Paris)

Class: Amino-acid biosynthesis

Sub-pathway: D-alanine from L-alanine
Step 1 of 1: Alanine racemase, gene alr (lpp0804), UniProt Q5X709, EC 5.1.1.1
  L-alanine = D-alanine [RHEA:20249]
  Cofactors: pyridoxal 5'-phosphate
  Function: Catalyzes the interconversion of L-alanine and D-alanine. May also act on other amino acids.
  Evidence for the pathway: by sequence model
